Cyanate hydratase (cynS, PA2052)

Organism: Pseudomonas aeruginosa PAO1
Location: Cytoplasmic
General function: Involved in cyanate hydratase activity
Specific function: Catalyzes the reaction of cyanate with bicarbonate to produce ammonia and carbon dioxide